Caption: Biogenesis of piRNAs in the germline and in somatic follicle cells. In the germline, piRNAs are generated through an Aub- and Ago3-dependent piRNA amplication cycle, whereas in somatic cells, biogenesis occurs through a Piwi-dependent, Aub- and Ago3-independent pathway.
Paper: Somatic piRNA biogenesis. Phillip D Zamore. EMBO J. 2010 Oct 6;29(19):3219-3221. PMC2957218, F1
Pathway figure: Biogenesis of piRNAs in the germline and in somatic follicle cells
